Tumor necrosis factorA pathway for necroptosis
Necroptosis in inflammatory bowel disease and other intestinal diseases. Sha Li, et al. World J Clin Cases. 2018 Nov 26;6(14):745-752. PMC6265005, F1

Tumor necrosis factor-α pathway for necroptosis. Combination of tumor necrosis factor (TNF)-α and TNF-R1 can raise TNF-α receptor associated death domain protein (TRADD), receptor interacting protein kinase 1 (RIPK1), TNFR-associated factor 2, cellular inhibitors of apoptosis (cIAP1 or cIAP2) and linear ubiquitin chain assembly complex to form Complex I, which can activate the Mitogen-activated protein kinase and NF-κB pathways by binding the TGF–TAK1–TAB and IKK1–IKK2–NEMO complexes, leading to cell survival. Complex IIa [consists of TRADD, Fas-associated death domain (FADD) and caspase-8] forms when Complex I is unstable and mediates apoptosis independent of RIPK1. Complex IIb (consists of RIPK1, RIPK3, FADD and caspase-8) forms when cIAP inhibitors are present or IAPs are knocked out, TAK1 inhibitors are present or TAK1 is knocked out, and NEMO is knocked out, and mediates apoptosis dependent on the binding of RIPK1 and RIPK3. Complex IIc (consists of RIPK1, RIPK3 and MLKL) forms when caspase-8 is inhibited or missing and leads to necroptosis. TRAF2: TNFR-associated factor 2; cIAP1 or cIAP2: Cellular inhibitors of apoptosis; LUBAC: Linear ubiquitin chain assembly complex; TRADD: TNF-α receptor associated death domain protein; MAPK: Mitogen-activated protein kinase; FADD: Fas-associated death domain.

Text mining of the figure suggests these Homo sapiens genes: TNF, TRADD, RIPK1, TRAF2, FADD, RIPK3, MLKL
Text mining of the figure suggests these Mus musculus genes: Tnf, Tradd, Ripk1, Traf2, Fadd, Ripk3, Mlkl, Apk
